Relations of Homo sapiens RASA2 in Comparative Toxicogenomics Database, through Pathway Commons
Gene-to-gene relations here were derived automatically, often by joining two papers through a shared chemical. They need not mean that one gene acts on the other.

RASA2 has its expression controlled by NOG [PMID 27188386].
RASA2 is affected by 1-nitropyrene [PMID 19041380]; Arsenic [PMID 25304211]; CGP 52608 [PMID 28238834]; Copper [PMID 30911355]; Resveratrol [PMID 18089832, 23557933]; all-trans-retinoic acid [PMID 33167477]; aristolochic acid A [PMID 33212167]; bisphenol A [PMID 31601247]; chelator [PMID 30911355]; copper(II) sulfate [PMID 19549813]; cyclosporin A [PMID 20106945, 25562108]; dorsomorphin [PMID 27188386]; doxorubicin [PMID 29803840]; entinostat [PMID 26272509, 27188386]; formaldehyde [PMID 20655997]; fulvestrant [PMID 31601247]; ozone [PMID 35430440]; panobinostat [PMID 26272509, 27188386]; paracetamol [PMID 26690555, 33387578]; perfluorooctane-1-sulfonic acid [PMID 27153767]; phenylmercury acetate [PMID 26272509, 27188386]; sodium arsenite [PMID 28595984]; succimer [PMID 26378955]; sunitinib [PMID 31533062]; thimerosal [PMID 27188386].
RASA2 is affected by trichostatin A [PMID 24935251, 26272509, 27188386]; valproic acid [PMID 23179753, 24383497, 24935251, 25979313, 26272509, 27188386 and 1 more]; vorinostat [PMID 26272509, 27188386].
RASA2 is in a complex with RORA.